One subsystem of iJR904, a genome-scale metabolic model of Escherichia coli str. K-12 substr. MG1655: 3 reactions and 5 genes.

1. N-acetyl-D-mannosamine kinase, EC 2.7.1.60
   N-Acetyl-D-mannosamine + ATP → N-Acetyl-D-mannosamine 6-phosphate + ADP + H+  (cytosol)
   Genes: nanK

2. N-acetylmannosamine 6-phosphate epimerase, EC 5.1.3.9
   N-Acetyl-D-mannosamine 6-phosphate → N-Acetyl-D-glucosamine 6-phosphate  (cytosol)
   Genes: nanE

3. Carbamate kinase, EC 2.7.2.2
   ATP + CO2 + Ammonium → ADP + Carbamoyl phosphate + 2 H+  (cytosol)
   Genes: ybcF or yahI or yqeA

Subsystem: Putative